Reaction: dCTP (MNXM360) [side 1] = dCTP (MNXM360) [side 2]
Mass and charge balanced. Transport between compartments.
Compounds:
- dCTP (MNXM360; chebi:61481), C9H12N3O13P3, charge -4, SMILES NC1=NC(=O)N([C@H]2C[C@H](O)[C@@H](COP(=O)([O-])OP(=O)([O-])OP(=O)([O-])[O-])O2)C=C1

The same reaction in each source database:
- BiGG: DCTP C9H12N3O13P3 [mitochondrion] = DCTP C9H12N3O13P3 [cytosol]
- BiGG: DCTP C9H12N3O13P3 [nucleus] = DCTP C9H12N3O13P3 [cytosol]
- BiGG: DCTP C9H12N3O13P3 [model boundary] = DCTP C9H12N3O13P3 [mitochondrion]
- BiGG: DCTP C9H12N3O13P3 [model boundary] = DCTP C9H12N3O13P3 [nucleus]
- ModelSEED: dCTP [outside] = dCTP [inside]
- VMH: dCTP [cytosol] => dCTP [mitochondrion]
- VMH: dCTP [cytosol] => dCTP [nucleus]

Names: Transport of dCTP into mitochondria; DCTP diffusion in nucleus; DCTP demand; Demand for dCTP, Nuclear; TRANS-RXNAVI-26378.ce.brachyexp.DCTP_DCTP

Source identifiers: BiGG DCTPtm_cho, BiGG DCTPtn, BiGG DM_dctp_m, BiGG DM_dctp_n, ModelSEED rxn29329, VMH DCTPtm, VMH DCTPtn
MetaNetX MNXR97205
